rhto: Biosynthesis of secondary metabolites (part 3 of 4)
Organism: Rhodotorula toruloides
555 reactions and 273 genes.

306. hydroxymethylbilane synthase (r_0557), EC 2.5.1.61
   H2O + 4 porphobilinogen => 4 ammonium + preuroporphyrinogen  (cytoplasm)
   Genes: RHTO_08149
   Note: Included by getModelFromHomology

307. uroporphyrinogen-III synthase (r_1083), EC 4.2.1.75
   preuroporphyrinogen => H2O + uroporphyrinogen III  (cytoplasm)
   Genes: RHTO_03383
   Note: Included by getModelFromHomology

308. uroporphyrinogen decarboxylase (uroporphyrinogen III) (r_1081), EC 4.1.1.37
   4 H+ + uroporphyrinogen III => 4 CO2 + coproporphyrinogen III  (cytoplasm)
   Genes: RHTO_03490
   Note: Included by getModelFromHomology

309. coproporphyrinogen oxidase (O2 required) (r_0304), EC 1.3.3.3
   coproporphyrinogen III + 2 H+ + oxygen => 2 CO2 + 2 H2O + protoporphyrinogen  (cytoplasm)
   Genes: RHTO_03472
   Note: Included by getModelFromHomology

310. protoporphyrinogen oxidase (r_0942), EC 1.3.3.4
   3 oxygen + 2 protoporphyrinogen => 6 H2O + 2 protoporphyrin  (mitochondrion)
   Genes: RHTO_00658
   Note: Included by getModelFromHomology

311. ferrochelatase (r_0436), EC 4.99.1.1
   iron(2+) + protoporphyrin => ferroheme b + 2 H+  (mitochondrion)
   Genes: RHTO_05995
   Note: Included by getModelFromHomology

312. Heme O synthase (r_0531), EC 2.5.1.-
   farnesyl diphosphate + ferroheme b + H2O => diphosphate + heme o  (mitochondrion)
   Genes: RHTO_04291
   Note: Included by getModelFromHomology

313. purine-nucleoside phosphorylase (r_0943), EC 2.4.2.1, 2.4.2.28, 3.2.2.3
   nicotinamide ribose + phosphate => alpha-D-ribose 1-phosphate(2-) + H+ + nicotinamide  (cytoplasm)
   Genes: RHTO_04784 and RHTO_05934 and RHTO_05997
   Note: Identified from homology to Yarrowia lipolytica

314. guanosine phosphorylase (r_0949), EC 2.4.2.1
   guanosine + phosphate <=> alpha-D-ribose 1-phosphate(2-) + guanine  (cytoplasm)
   Genes: RHTO_05997
   Note: Included by getModelFromHomology

315. inosine phosphorylase (r_0951), EC 2.4.2.1
   inosine + phosphate <=> alpha-D-ribose 1-phosphate(2-) + hypoxanthine  (cytoplasm)
   Genes: RHTO_05997
   Note: Included by getModelFromHomology

316. guanosine phosphorylase (r_0950), EC 2.4.2.1
   guanosine + phosphate <=> alpha-D-ribose 1-phosphate(2-) + guanine  (mitochondrion)
   Genes: RHTO_05997
   Note: Included by getModelFromHomology

317. pyrroline-5-carboxylate reductase (r_0957), EC 1.5.1.2
   1-pyrroline-5-carboxylate + 2 H+ + NADPH => L-proline + NADP(+)  (cytoplasm)
   Genes: RHTO_04419
   Note: Included by getModelFromHomology

318. riboflavin kinase (r_0966), EC 2.7.1.26
   ATP + riboflavin => ADP + FMN + H+  (mitochondrion)
   Genes: RHTO_01320
   Note: Included by getModelFromHomology

319. S-adenosyl-L-methionine:3-hexaprenyl-4,5-dihydroxylate O-methyltransferase (r_0985), EC 1.14.13.-, 2.1.1.114, 2.1.1.201, 2.1.1.64, 2.7.-.-
   3-hexaprenyl-4,5-dihydroxybenzoic acid + S-adenosyl-L-methionine => 3-hexaprenyl-4-hydroxy-5-methoxybenzoic acid + H+ + S-adenosyl-L-homocysteine  (mitochondrion)
   Genes: RHTO_06687 and RHTO_03730 and RHTO_05146 and RHTO_00339 and RHTO_06918 and RHTO_00813 and RHTO_01107
   Note: Identified from homology, manual curation

320. squalene epoxidase (NAD) (r_1010), EC 1.14.14.17
   H+ + NADH + oxygen + squalene => (S)-2,3-epoxysqualene + H2O + NAD  (endoplasmic reticulum)
   Genes: RHTO_01745
   Note: Included by getModelFromHomology

321. squalene epoxidase (NADP) (r_1011), EC 1.14.14.17
   H+ + NADPH + oxygen + squalene => (S)-2,3-epoxysqualene + H2O + NADP(+)  (endoplasmic reticulum)
   Genes: RHTO_01745
   Note: Included by getModelFromHomology

322. tetrahydrofolate aminomethyltransferase (r_1030), EC 1.4.4.2, 1.8.1.4, 2.1.2.10
   5,10-methenyl-THF + H2O => 5-formyltetrahydrofolic acid + H+  (mitochondrion)
   Genes: RHTO_02808 and RHTO_01709 and RHTO_07893 and RHTO_06925
   Note: Included by getModelFromHomology

323. trans-pentaprenyltranstransferase (r_1047), EC 2.5.1.-
   isopentenyl diphosphate + pentaprenyl diphosphate => diphosphate + hexaprenyl diphosphate  (mitochondrion)
   Genes: RHTO_00464
   Note: Included by getModelFromHomology

324. hydroxybenzoate octaprenyltransferase (r_0555), EC 2.5.1.39
   4-hydroxybenzoate + hexaprenyl diphosphate => 3-hexaprenyl-4-hydroxybenzoic acid + diphosphate  (mitochondrion)
   Genes: RHTO_02858 or RHTO_04291
   Note: Included by getModelFromHomology

325. UDPglucose 4-epimerase (r_1070), EC 5.1.3.2, 5.1.3.3
   UDP-D-glucose <=> UDP-D-galactose  (cytoplasm)
   Genes: RHTO_00391 or RHTO_03041
   Note: Included by getModelFromHomology

326. elongase I (3-oxotetradecanoyl-CoA) (r_2154), EC 2.3.1.199
   lauroyl-CoA + malonyl-CoA + H+ => CO2 + CoA + 3-oxotetradecanoyl-CoA  (endoplasmic reticulum membrane)
   Genes: RHTO_02657
   Note: Included by getModelFromHomology

327. B-ketoacyl-CoA reductase ((S)-3-hydroxytetradecanoyl-CoA) (r_2161), EC 1.1.1.330
   H+ + 3-oxotetradecanoyl-CoA + NADPH => NADP(+) + (S)-3-hydroxytetradecanoyl-CoA  (endoplasmic reticulum membrane)
   Genes: RHTO_05562
   Note: Included by getModelFromHomology

328. B-hydroxyacyl-CoA dehydratase (trans-tetradec-2-enoyl-CoA) (r_2168), EC 4.2.1.134
   (S)-3-hydroxytetradecanoyl-CoA <=> H2O + trans-tetradec-2-enoyl-CoA  (endoplasmic reticulum membrane)
   Genes: RHTO_03657
   Note: Included by getModelFromHomology

329. trans-2-enoyl-CoA reductase (n-C14:0CoA) (r_2175), EC 1.3.1.93
   H+ + NADPH + trans-tetradec-2-enoyl-CoA => myristoyl-CoA + NADP(+)  (endoplasmic reticulum membrane)
   Genes: RHTO_05958
   Note: Included by getModelFromHomology

330. elongase I (3-oxopalmitoyl-CoA) (r_2155), EC 2.3.1.199
   malonyl-CoA + H+ + myristoyl-CoA => CO2 + CoA + 3-oxopalmitoyl-CoA  (endoplasmic reticulum membrane)
   Genes: RHTO_02657
   Note: Included by getModelFromHomology

331. B-ketoacyl-CoA reductase ((S)-3-hydroxypalmitoyl-CoA) (r_2162), EC 1.1.1.330
   H+ + 3-oxopalmitoyl-CoA + NADPH => NADP(+) + (S)-3-hydroxypalmitoyl-CoA  (endoplasmic reticulum membrane)
   Genes: RHTO_05562
   Note: Included by getModelFromHomology

332. B-hydroxyacyl-CoA dehydratase (trans-hexadec-2-enoyl-CoA) (r_2169), EC 4.2.1.134
   (S)-3-hydroxypalmitoyl-CoA <=> H2O + trans-hexadec-2-enoyl-CoA  (endoplasmic reticulum membrane)
   Genes: RHTO_03657
   Note: Included by getModelFromHomology

333. trans-2-enoyl-CoA reductase (n-C16:0CoA) (r_2176), EC 1.3.1.93
   H+ + NADPH + trans-hexadec-2-enoyl-CoA => palmitoyl-CoA + NADP(+)  (endoplasmic reticulum membrane)
   Genes: RHTO_05958
   Note: Included by getModelFromHomology

334. elongase II (3-oxooctadecanoyl-CoA) (r_2156), EC 2.3.1.199
   malonyl-CoA + H+ + palmitoyl-CoA => CO2 + CoA + 3-oxooctadecanoyl-CoA  (endoplasmic reticulum membrane)
   Genes: RHTO_02657
   Note: Included by getModelFromHomology

335. B-ketoacyl-CoA reductase (3-hydroxyoctadecanoyl-CoA) (r_2163), EC 1.1.1.330
   H+ + 3-oxooctadecanoyl-CoA + NADPH => NADP(+) + 3-hydroxyoctadecanoyl-CoA  (endoplasmic reticulum membrane)
   Genes: RHTO_05562
   Note: Included by getModelFromHomology

336. B-hydroxyacyl-CoA dehydratase (trans-octadec-2-enoyl-CoA) (r_2170), EC 4.2.1.134
   3-hydroxyoctadecanoyl-CoA <=> H2O + trans-octadec-2-enoyl-CoA  (endoplasmic reticulum membrane)
   Genes: RHTO_03657
   Note: Included by getModelFromHomology

337. trans-2-enoyl-CoA reductase (n-C18:0CoA) (r_2177), EC 1.3.1.93
   H+ + NADPH + trans-octadec-2-enoyl-CoA => stearoyl-CoA + NADP(+)  (endoplasmic reticulum membrane)
   Genes: RHTO_05958
   Note: Included by getModelFromHomology

338. elongase II or III (3-oxoicosanoyl-CoA) (r_2157), EC 2.3.1.199
   malonyl-CoA + H+ + stearoyl-CoA => CO2 + CoA + 3-oxoicosanoyl-CoA  (endoplasmic reticulum membrane)
   Genes: RHTO_02657
   Note: Included by getModelFromHomology

339. B-ketoacyl-CoA reductase (3-hydroxyicosanoyl-CoA) (r_2164), EC 1.1.1.330
   H+ + 3-oxoicosanoyl-CoA + NADPH => NADP(+) + 3-hydroxyicosanoyl-CoA  (endoplasmic reticulum membrane)
   Genes: RHTO_05562
   Note: Included by getModelFromHomology

340. B-hydroxyacyl-CoA dehydratase (trans-icos-2-enoyl-CoA) (r_2171), EC 4.2.1.134
   3-hydroxyicosanoyl-CoA <=> H2O + trans-icos-2-enoyl-CoA  (endoplasmic reticulum membrane)
   Genes: RHTO_03657
   Note: Included by getModelFromHomology

341. trans-2-enoyl-CoA reductase (n-C20:0CoA) (r_2178), EC 1.3.1.93
   H+ + NADPH + trans-icos-2-enoyl-CoA => icosanoyl-CoA + NADP(+)  (endoplasmic reticulum membrane)
   Genes: RHTO_05958
   Note: Included by getModelFromHomology

342. elongase II or III (3-oxodocosanoyl-CoA) (r_2158), EC 2.3.1.199
   malonyl-CoA + H+ + icosanoyl-CoA => CO2 + CoA + 3-oxodocosanoyl-CoA  (endoplasmic reticulum membrane)
   Genes: RHTO_02657
   Note: Included by getModelFromHomology

343. B-ketoacyl-CoA reductase (3-hydroxydocosanoyl-CoA) (r_2165), EC 1.1.1.330
   H+ + 3-oxodocosanoyl-CoA + NADPH => NADP(+) + 3-hydroxydocosanoyl-CoA  (endoplasmic reticulum membrane)
   Genes: RHTO_05562
   Note: Included by getModelFromHomology

344. B-hydroxyacyl-CoA dehydratase (trans-docos-2-enoyl-CoA) (r_2172), EC 4.2.1.134
   3-hydroxydocosanoyl-CoA <=> H2O + trans-docos-2-enoyl-CoA  (endoplasmic reticulum membrane)
   Genes: RHTO_03657
   Note: Included by getModelFromHomology

345. trans-2-enoyl-CoA reductase (n-C22:0CoA) (r_2179), EC 1.3.1.93
   H+ + NADPH + trans-docos-2-enoyl-CoA => docosanoyl-CoA + NADP(+)  (endoplasmic reticulum membrane)
   Genes: RHTO_05958
   Note: Included by getModelFromHomology

346. elongase II or III (3-oxotetracosanoyl-CoA) (r_2159), EC 2.3.1.199
   malonyl-CoA + H+ + docosanoyl-CoA => CO2 + CoA + 3-oxotetracosanoyl-CoA  (endoplasmic reticulum membrane)
   Genes: RHTO_02657
   Note: Included by getModelFromHomology

347. B-ketoacyl-CoA reductase (3-hydroxytetracosanoyl-CoA) (r_2166), EC 1.1.1.330
   H+ + 3-oxotetracosanoyl-CoA + NADPH => NADP(+) + 3-hydroxytetracosanoyl-CoA  (endoplasmic reticulum membrane)
   Genes: RHTO_05562
   Note: Included by getModelFromHomology

348. B-hydroxyacyl-CoA dehydratase (trans-tetracos-2-enoyl-CoA) (r_2173), EC 4.2.1.134
   3-hydroxytetracosanoyl-CoA <=> H2O + trans-tetracos-2-enoyl-CoA  (endoplasmic reticulum membrane)
   Genes: RHTO_03657
   Note: Included by getModelFromHomology

349. trans-2-enoyl-CoA reductase (n-C24:0CoA) (r_2180), EC 1.3.1.93
   H+ + NADPH + trans-tetracos-2-enoyl-CoA => tetracosanoyl-CoA + NADP(+)  (endoplasmic reticulum membrane)
   Genes: RHTO_05958
   Note: Included by getModelFromHomology

350. elongase III (3-oxohexacosanoyl-CoA) (r_2160), EC 2.3.1.199
   malonyl-CoA + H+ + tetracosanoyl-CoA => CO2 + CoA + 3-oxohexacosanoyl-CoA  (endoplasmic reticulum membrane)
   Genes: RHTO_02657
   Note: Included by getModelFromHomology

351. B-ketoacyl-CoA reductase ((S)-3-hydroxyhexacosanoyl-CoA) (r_2167), EC 1.1.1.330
   H+ + 3-oxohexacosanoyl-CoA + NADPH => NADP(+) + (S)-3-hydroxyhexacosanoyl-CoA  (endoplasmic reticulum membrane)
   Genes: RHTO_05562
   Note: Included by getModelFromHomology

352. B-hydroxyacyl-CoA dehydratase (trans-hexacos-2-enoyl-CoA) (r_2174), EC 4.2.1.134
   (S)-3-hydroxyhexacosanoyl-CoA <=> H2O + trans-hexacos-2-enoyl-CoA  (endoplasmic reticulum membrane)
   Genes: RHTO_03657
   Note: Included by getModelFromHomology

353. trans-2-enoyl-CoA reductase (n-C26:0CoA) (r_2181), EC 1.3.1.93
   H+ + NADPH + trans-hexacos-2-enoyl-CoA => NADP(+) + hexacosanoyl-CoA  (endoplasmic reticulum membrane)
   Genes: RHTO_05958
   Note: Included by getModelFromHomology

354. glycerol-3-phosphate acyltransferase (18:0), ER membrane (r_2310), EC 2.3.1.15, 2.3.1.42
   stearoyl-CoA + glycerol 3-phosphate => CoA + 1-acyl-sn-glycerol 3-phosphate (18:0)  (endoplasmic reticulum membrane)
   Genes: RHTO_03058
   Note: Included by getModelFromHomology

355. 1-acyl-sn-glycerol-3-phosphate acyltransferase (1-18:0, 2-16:1), ER membrane (r_2336), EC 2.3.1.23, 2.3.1.51
   palmitoleoyl-CoA(4-) + 1-acyl-sn-glycerol 3-phosphate (18:0) => CoA + phosphatidate (1-18:0, 2-16:1)  (endoplasmic reticulum membrane)
   Genes: RHTO_05332
   Note: Included by getModelFromHomology

356. PA phosphatase (1-18:0, 2-16:1), ER membrane (r_2348), EC 3.1.3.4
   H2O + phosphatidate (1-18:0, 2-16:1) => phosphate + diglyceride (1-18:0, 2-16:1)  (endoplasmic reticulum membrane)
   Genes: RHTO_04894
   Note: Included by getModelFromHomology

357. DAG kinase (1-18:0, 2-16:1), ER membrane (r_2514), EC 2.7.1.174
   diglyceride (1-18:0, 2-16:1) + CTP => H+ + phosphatidate (1-18:0, 2-16:1) + CDP  (endoplasmic reticulum membrane)
   Genes: RHTO_06970
   Note: Included by getModelFromHomology

358. CDP-diacylglycerol synthase (1-18:0, 2-16:1), ER membrane (r_2434), EC 2.7.7.41
   H+ + phosphatidate (1-18:0, 2-16:1) + CTP <=> diphosphate + CDP-diacylglycerol (1-18:0, 2-16:1)  (endoplasmic reticulum membrane)
   Genes: RHTO_01718
   Note: Included by getModelFromHomology

359. PS synthase (1-18:0, 2-16:1), ER membrane (r_2448), EC 2.7.8.8
   CDP-diacylglycerol (1-18:0, 2-16:1) + L-serine => H+ + CMP + phosphatidyl-L-serine (1-18:0, 2-16:1)  (endoplasmic reticulum membrane)
   Genes: RHTO_00574
   Note: Included by getModelFromHomology

360. ethanolaminephosphotransferase (1-18:0, 2-16:1), ER membrane (r_2522), EC 2.7.8.1, 2.7.8.2
   diglyceride (1-18:0, 2-16:1) + CDP-ethanolamine => H+ + CMP + phosphatidylethanolamine (1-18:0, 2-16:1)  (endoplasmic reticulum membrane)
   Genes: RHTO_00276
   Note: Included by getModelFromHomology

361. PE methyltransferase (1-18:0, 2-16:1), ER membrane (r_2490), EC 2.1.1.17, 2.1.1.71
   S-adenosyl-L-methionine + phosphatidylethanolamine (1-18:0, 2-16:1) => H+ + S-adenosyl-L-homocysteine + phosphatidyl-N-methylethanolamine (1-18:0, 2-16:1)  (endoplasmic reticulum membrane)
   Genes: RHTO_03719 or RHTO_03783
   Note: Included by getModelFromHomology

362. phosphatidyl-N-methylethanolamine methyltransferase (1-18:0, 2-16:1), ER membrane (r_2498), EC 2.1.1.17, 2.1.1.71
   S-adenosyl-L-methionine + phosphatidyl-N-methylethanolamine (1-18:0, 2-16:1) => H+ + S-adenosyl-L-homocysteine + phosphatidyl-N,N-dimethylethanolamine (1-18:0, 2-16:1)  (endoplasmic reticulum membrane)
   Genes: RHTO_03783
   Note: Included by getModelFromHomology

363. phosphatidyl-N,N-dimethylethanolamine methyltransferase (1-18:0, 2-16:1), ER membrane (r_2506), EC 2.1.1.17, 2.1.1.71
   S-adenosyl-L-methionine + phosphatidyl-N,N-dimethylethanolamine (1-18:0, 2-16:1) => H+ + S-adenosyl-L-homocysteine + phosphatidylcholine (1-18:0, 2-16:1)  (endoplasmic reticulum membrane)
   Genes: RHTO_03783
   Note: Included by getModelFromHomology

364. cholinephosphotransferase (1-18:0, 2-16:1), ER membrane (r_2530), EC 2.7.8.1, 2.7.8.2
   diglyceride (1-18:0, 2-16:1) + CDP-choline => H+ + CMP + phosphatidylcholine (1-18:0, 2-16:1)  (endoplasmic reticulum membrane)
   Genes: RHTO_00276
   Note: Included by getModelFromHomology

365. 1-acyl-sn-glycerol-3-phosphate acyltransferase (1-18:0, 2-18:1), ER membrane (r_2337), EC 2.3.1.23, 2.3.1.51
   oleoyl-CoA + 1-acyl-sn-glycerol 3-phosphate (18:0) => CoA + phosphatidate (1-18:0, 2-18:1)  (endoplasmic reticulum membrane)
   Genes: RHTO_05332 or RHTO_06718
   Note: Included by getModelFromHomology

366. PA phosphatase (1-18:0, 2-18:1), ER membrane (r_2349), EC 3.1.3.4
   H2O + phosphatidate (1-18:0, 2-18:1) => phosphate + diglyceride (1-18:0, 2-18:1)  (endoplasmic reticulum membrane)
   Genes: RHTO_04894
   Note: Included by getModelFromHomology

367. DAG kinase (1-18:0, 2-18:1), ER membrane (r_2518), EC 2.7.1.174
   diglyceride (1-18:0, 2-18:1) + CTP => H+ + phosphatidate (1-18:0, 2-18:1) + CDP  (endoplasmic reticulum membrane)
   Genes: RHTO_06970
   Note: Included by getModelFromHomology

368. CDP-diacylglycerol synthase (1-18:0, 2-18:1), ER membrane (r_2438), EC 2.7.7.41
   H+ + phosphatidate (1-18:0, 2-18:1) + CTP <=> diphosphate + CDP-diacylglycerol (1-18:0, 2-18:1)  (endoplasmic reticulum membrane)
   Genes: RHTO_01718
   Note: Included by getModelFromHomology

369. PS synthase (1-18:0, 2-18:1), ER membrane (r_2452), EC 2.7.8.8
   CDP-diacylglycerol (1-18:0, 2-18:1) + L-serine => H+ + CMP + phosphatidyl-L-serine (1-18:0, 2-18:1)  (endoplasmic reticulum membrane)
   Genes: RHTO_00574
   Note: Included by getModelFromHomology

370. ethanolaminephosphotransferase (1-18:0, 2-18:1), ER membrane (r_2526), EC 2.7.8.1, 2.7.8.2
   diglyceride (1-18:0, 2-18:1) + CDP-ethanolamine => H+ + CMP + phosphatidylethanolamine (1-18:0, 2-18:1)  (endoplasmic reticulum membrane)
   Genes: RHTO_00276
   Note: Included by getModelFromHomology

371. PE methyltransferase (1-18:0, 2-18:1), ER membrane (r_2494), EC 2.1.1.17, 2.1.1.71
   S-adenosyl-L-methionine + phosphatidylethanolamine (1-18:0, 2-18:1) => H+ + S-adenosyl-L-homocysteine + phosphatidyl-N-methylethanolamine (1-18:0, 2-18:1)  (endoplasmic reticulum membrane)
   Genes: RHTO_03719 or RHTO_03783
   Note: Included by getModelFromHomology

372. phosphatidyl-N-methylethanolamine methyltransferase (1-18:0, 2-18:1), ER membrane (r_2502), EC 2.1.1.17, 2.1.1.71
   S-adenosyl-L-methionine + phosphatidyl-N-methylethanolamine (1-18:0, 2-18:1) => H+ + S-adenosyl-L-homocysteine + phosphatidyl-N,N-dimethylethanolamine (1-18:0, 2-18:1)  (endoplasmic reticulum membrane)
   Genes: RHTO_03783
   Note: Included by getModelFromHomology

373. phosphatidyl-N,N-dimethylethanolamine methyltransferase (1-18:0, 2-18:1), ER membrane (r_2510), EC 2.1.1.17, 2.1.1.71
   S-adenosyl-L-methionine + phosphatidyl-N,N-dimethylethanolamine (1-18:0, 2-18:1) => H+ + S-adenosyl-L-homocysteine + phosphatidylcholine (1-18:0, 2-18:1)  (endoplasmic reticulum membrane)
   Genes: RHTO_03783
   Note: Included by getModelFromHomology

374. cholinephosphotransferase (1-18:0, 2-18:1), ER membrane (r_2534), EC 2.7.8.1, 2.7.8.2
   diglyceride (1-18:0, 2-18:1) + CDP-choline => H+ + CMP + phosphatidylcholine (1-18:0, 2-18:1)  (endoplasmic reticulum membrane)
   Genes: RHTO_00276
   Note: Included by getModelFromHomology

375. dihydroxyacetone phosphate acyltransferase (18:0), ER membrane (r_2314), EC 2.3.1.15, 2.3.1.42
   stearoyl-CoA + dihydroxyacetone phosphate => CoA + acylglycerone phosphate (18:0)  (endoplasmic reticulum membrane)
   Genes: RHTO_03058
   Note: Included by getModelFromHomology

376. glycerol-3-phosphate acyltransferase (16:0), ER membrane (r_2308), EC 2.3.1.15, 2.3.1.42
   palmitoyl-CoA + glycerol 3-phosphate => CoA + 1-acyl-sn-glycerol 3-phosphate (16:0)  (endoplasmic reticulum membrane)
   Genes: RHTO_03058
   Note: Included by getModelFromHomology

377. 1-acyl-sn-glycerol-3-phosphate acyltransferase (1-16:0, 2-16:1), ER membrane (r_2332), EC 2.3.1.23, 2.3.1.51
   palmitoleoyl-CoA(4-) + 1-acyl-sn-glycerol 3-phosphate (16:0) => CoA + phosphatidate (1-16:0, 2-16:1)  (endoplasmic reticulum membrane)
   Genes: RHTO_05332
   Note: Included by getModelFromHomology

378. PA phosphatase (1-16:0, 2-16:1), ER membrane (r_2344), EC 3.1.3.4
   H2O + phosphatidate (1-16:0, 2-16:1) => phosphate + diglyceride (1-16:0, 2-16:1)  (endoplasmic reticulum membrane)
   Genes: RHTO_04894
   Note: Included by getModelFromHomology

379. DAG kinase (1-16:0, 2-16:1), ER membrane (r_2512), EC 2.7.1.174
   diglyceride (1-16:0, 2-16:1) + CTP => H+ + phosphatidate (1-16:0, 2-16:1) + CDP  (endoplasmic reticulum membrane)
   Genes: RHTO_06970
   Note: Included by getModelFromHomology

380. CDP-diacylglycerol synthase (1-16:0, 2-16:1), ER membrane (r_2432), EC 2.7.7.41
   H+ + phosphatidate (1-16:0, 2-16:1) + CTP <=> diphosphate + CDP-diacylglycerol (1-16:0, 2-16:1)  (endoplasmic reticulum membrane)
   Genes: RHTO_01718
   Note: Included by getModelFromHomology

381. PS synthase (1-16:0, 2-16:1), ER membrane (r_2446), EC 2.7.8.8
   CDP-diacylglycerol (1-16:0, 2-16:1) + L-serine => H+ + CMP + phosphatidyl-L-serine (1-16:0, 2-16:1)  (endoplasmic reticulum membrane)
   Genes: RHTO_00574
   Note: Included by getModelFromHomology

382. ethanolaminephosphotransferase (1-16:0, 2-16:1), ER membrane (r_2520), EC 2.7.8.1, 2.7.8.2
   diglyceride (1-16:0, 2-16:1) + CDP-ethanolamine => H+ + CMP + phosphatidylethanolamine (1-16:0, 2-16:1)  (endoplasmic reticulum membrane)
   Genes: RHTO_00276
   Note: Included by getModelFromHomology

383. PE methyltransferase (1-16:0, 2-16:1), ER membrane (r_2488), EC 2.1.1.17, 2.1.1.71
   phosphatidylethanolamine (1-16:0, 2-16:1) + S-adenosyl-L-methionine => H+ + S-adenosyl-L-homocysteine + phosphatidyl-N-methylethanolamine (1-16:0, 2-16:1)  (endoplasmic reticulum membrane)
   Genes: RHTO_03719 or RHTO_03783
   Note: Included by getModelFromHomology

384. phosphatidyl-N-methylethanolamine methyltransferase (1-16:0, 2-16:1), ER membrane (r_2496), EC 2.1.1.17, 2.1.1.71
   S-adenosyl-L-methionine + phosphatidyl-N-methylethanolamine (1-16:0, 2-16:1) => H+ + S-adenosyl-L-homocysteine + phosphatidyl-N,N-dimethylethanolamine (1-16:0, 2-16:1)  (endoplasmic reticulum membrane)
   Genes: RHTO_03783
   Note: Included by getModelFromHomology

385. phosphatidyl-N,N-dimethylethanolamine methyltransferase (1-16:0, 2-16:1), ER membrane (r_2504), EC 2.1.1.17, 2.1.1.71
   S-adenosyl-L-methionine + phosphatidyl-N,N-dimethylethanolamine (1-16:0, 2-16:1) => H+ + S-adenosyl-L-homocysteine + phosphatidylcholine (1-16:0, 2-16:1)  (endoplasmic reticulum membrane)
   Genes: RHTO_03783
   Note: Included by getModelFromHomology

386. cholinephosphotransferase (1-16:0, 2-16:1), ER membrane (r_2528), EC 2.7.8.1, 2.7.8.2
   diglyceride (1-16:0, 2-16:1) + CDP-choline => H+ + CMP + phosphatidylcholine (1-16:0, 2-16:1)  (endoplasmic reticulum membrane)
   Genes: RHTO_00276
   Note: Included by getModelFromHomology

387. 1-acyl-sn-glycerol-3-phosphate acyltransferase (1-16:0, 2-18:1), ER membrane (r_2333), EC 2.3.1.23, 2.3.1.51
   oleoyl-CoA + 1-acyl-sn-glycerol 3-phosphate (16:0) => CoA + phosphatidate (1-16:0, 2-18:1)  (endoplasmic reticulum membrane)
   Genes: RHTO_05332 or RHTO_06718
   Note: Included by getModelFromHomology

388. PA phosphatase (1-16:0, 2-18:1), ER membrane (r_2345), EC 3.1.3.4
   H2O + phosphatidate (1-16:0, 2-18:1) => phosphate + diglyceride (1-16:0, 2-18:1)  (endoplasmic reticulum membrane)
   Genes: RHTO_04894
   Note: Included by getModelFromHomology

389. DAG kinase (1-16:0, 2-18:1), ER membrane (r_2516), EC 2.7.1.174
   diglyceride (1-16:0, 2-18:1) + CTP => H+ + phosphatidate (1-16:0, 2-18:1) + CDP  (endoplasmic reticulum membrane)
   Genes: RHTO_06970
   Note: Included by getModelFromHomology

390. CDP-diacylglycerol synthase (1-16:0, 2-18:1), ER membrane (r_2436), EC 2.7.7.41
   H+ + phosphatidate (1-16:0, 2-18:1) + CTP <=> diphosphate + CDP-diacylglycerol (1-16:0, 2-18:1)  (endoplasmic reticulum membrane)
   Genes: RHTO_01718
   Note: Included by getModelFromHomology

391. PS synthase (1-16:0, 2-18:1), ER membrane (r_2450), EC 2.7.8.8
   CDP-diacylglycerol (1-16:0, 2-18:1) + L-serine => H+ + CMP + phosphatidyl-L-serine (1-16:0, 2-18:1)  (endoplasmic reticulum membrane)
   Genes: RHTO_00574
   Note: Included by getModelFromHomology

392. ethanolaminephosphotransferase (1-16:0, 2-18:1), ER membrane (r_2524), EC 2.7.8.1, 2.7.8.2
   diglyceride (1-16:0, 2-18:1) + CDP-ethanolamine => H+ + CMP + phosphatidylethanolamine (1-16:0, 2-18:1)  (endoplasmic reticulum membrane)
   Genes: RHTO_00276
   Note: Included by getModelFromHomology

393. PE methyltransferase (1-16:0, 2-18:1), ER membrane (r_2492), EC 2.1.1.17, 2.1.1.71
   S-adenosyl-L-methionine + phosphatidylethanolamine (1-16:0, 2-18:1) => H+ + S-adenosyl-L-homocysteine + phosphatidyl-N-methylethanolamine (1-16:0, 2-18:1)  (endoplasmic reticulum membrane)
   Genes: RHTO_03719 or RHTO_03783
   Note: Included by getModelFromHomology

394. phosphatidyl-N-methylethanolamine methyltransferase (1-16:0, 2-18:1), ER membrane (r_2500), EC 2.1.1.17, 2.1.1.71
   S-adenosyl-L-methionine + phosphatidyl-N-methylethanolamine (1-16:0, 2-18:1) => H+ + S-adenosyl-L-homocysteine + phosphatidyl-N,N-dimethylethanolamine (1-16:0, 2-18:1)  (endoplasmic reticulum membrane)
   Genes: RHTO_03783
   Note: Included by getModelFromHomology

395. phosphatidyl-N,N-dimethylethanolamine methyltransferase (1-16:0, 2-18:1), ER membrane (r_2508), EC 2.1.1.17, 2.1.1.71
   S-adenosyl-L-methionine + phosphatidyl-N,N-dimethylethanolamine (1-16:0, 2-18:1) => H+ + S-adenosyl-L-homocysteine + phosphatidylcholine (1-16:0, 2-18:1)  (endoplasmic reticulum membrane)
   Genes: RHTO_03783
   Note: Included by getModelFromHomology

396. cholinephosphotransferase (1-16:0, 2-18:1), ER membrane (r_2532), EC 2.7.8.1, 2.7.8.2
   diglyceride (1-16:0, 2-18:1) + CDP-choline => H+ + CMP + phosphatidylcholine (1-16:0, 2-18:1)  (endoplasmic reticulum membrane)
   Genes: RHTO_00276
   Note: Included by getModelFromHomology

397. dihydroxyacetone phosphate acyltransferase (16:0), ER membrane (r_2312), EC 2.3.1.15, 2.3.1.42
   palmitoyl-CoA + dihydroxyacetone phosphate => CoA + acylglycerone phosphate (16:0)  (endoplasmic reticulum membrane)
   Genes: RHTO_03058
   Note: Included by getModelFromHomology

398. acyl-CoA oxidase (palmitoleoyl-CoA) (r_2242), EC 1.3.3.6
   oxygen + palmitoleoyl-CoA(4-) => hydrogen peroxide + trans-2,cis-9-hexadecadienoyl-CoA  (peroxisome)
   Genes: RHTO_03890
   Note: Included by getModelFromHomology

399. acyl-CoA oxidase (oleoyl-CoA) (r_2245), EC 1.3.3.6
   oleoyl-CoA + oxygen => hydrogen peroxide + trans-2,cis-9-octadecadienoyl-CoA  (peroxisome)
   Genes: RHTO_03890
   Note: Included by getModelFromHomology

400. acetyl-CoA C-acyltransferase (acetyl-CoA) (r_2283), EC 2.3.1.16
   CoA + acetoacetyl-CoA => 2 acetyl-CoA  (peroxisome)
   Genes: RHTO_00300 or RHTO_02848 or RHTO_07118
   Note: Included by getModelFromHomology

401. acetyl-CoA C-acyltransferase (butanoyl-CoA) (r_2284), EC 2.3.1.16
   CoA + 3-oxohexanoyl-CoA => acetyl-CoA + butanoyl-CoA  (peroxisome)
   Genes: RHTO_00300 or RHTO_02848 or RHTO_07118
   Note: Included by getModelFromHomology

402. peroxisomal acyl-CoA thioesterase (4:0) (r_2232), EC 3.1.2.2
   H2O + butanoyl-CoA => CoA + H+ + butyrate  (peroxisome)
   Genes: RHTO_01116
   Note: Identified from homology, manual curation

403. acyl-CoA oxidase (butanoyl-CoA) (r_2236), EC 1.3.3.6
   oxygen + butanoyl-CoA => hydrogen peroxide + but-2-enoyl-CoA  (peroxisome)
   Genes: RHTO_03890
   Note: Included by getModelFromHomology

404. acetyl-CoA C-acyltransferase (hexanoyl-CoA) (r_2285), EC 2.3.1.16
   CoA + 3-oxooctanoyl-CoA => acetyl-CoA + hexanoyl-CoA  (peroxisome)
   Genes: RHTO_00300 or RHTO_02848 or RHTO_07118
   Note: Included by getModelFromHomology

405. peroxisomal acyl-CoA thioesterase (6:0) (r_2233), EC 3.1.2.2
   H2O + hexanoyl-CoA => CoA + H+ + hexanoate  (peroxisome)
   Genes: RHTO_01116
   Note: Identified from homology, manual curation

406. acyl-CoA oxidase (hexanoyl-CoA) (r_2237), EC 1.3.3.6
   oxygen + hexanoyl-CoA => hydrogen peroxide + trans-hex-2-enoyl-CoA  (peroxisome)
   Genes: RHTO_03890
   Note: Included by getModelFromHomology

407. acetyl-CoA C-acyltransferase (stearoyl-CoA) (r_2286), EC 2.3.1.16
   CoA + 3-oxoicosanoyl-CoA => acetyl-CoA + stearoyl-CoA  (peroxisome)
   Genes: RHTO_00300 or RHTO_02848 or RHTO_07118
   Note: Included by getModelFromHomology

408. acyl-CoA oxidase (octadecanoyl-CoA) (r_0124), EC 1.3.3.6
   oxygen + stearoyl-CoA => hydrogen peroxide + trans-octadec-2-enoyl-CoA  (peroxisome)
   Genes: RHTO_03890
   Note: Included by getModelFromHomology

409. acetyl-CoA C-acyltransferase (icosanoyl-CoA) (r_2287), EC 2.3.1.16
   CoA + 3-oxodocosanoyl-CoA => acetyl-CoA + icosanoyl-CoA  (peroxisome)
   Genes: RHTO_00300 or RHTO_02848 or RHTO_07118
   Note: Included by getModelFromHomology

410. acyl-CoA oxidase (icosanoyl-CoA) (r_2239), EC 1.3.3.6
   oxygen + icosanoyl-CoA => hydrogen peroxide + trans-icos-2-enoyl-CoA  (peroxisome)
   Genes: RHTO_03890
   Note: Included by getModelFromHomology

411. acetyl-CoA C-acyltransferase (docosanoyl-CoA) (r_2288), EC 2.3.1.16
   CoA + 3-oxotetracosanoyl-CoA => acetyl-CoA + docosanoyl-CoA  (peroxisome)
   Genes: RHTO_00300 or RHTO_02848 or RHTO_07118
   Note: Included by getModelFromHomology

412. acyl-CoA oxidase (docosanoyl-CoA) (r_2240), EC 1.3.3.6
   oxygen + docosanoyl-CoA => hydrogen peroxide + trans-docos-2-enoyl-CoA  (peroxisome)
   Genes: RHTO_03890
   Note: Included by getModelFromHomology

413. acetyl-CoA C-acyltransferase (cis-tetradec-7-enoyl-CoA) (r_2289), EC 2.3.1.16
   CoA + 3-oxo-cis-hexadec-9-enoyl-CoA => acetyl-CoA + cis-tetradec-7-enoyl-CoA  (peroxisome)
   Genes: RHTO_00300 or RHTO_02848 or RHTO_07118
   Note: Included by getModelFromHomology

414. acyl-CoA oxidase (cis-tetradec-7-enoyl-CoA) (r_2243), EC 1.3.3.6
   oxygen + cis-tetradec-7-enoyl-CoA => hydrogen peroxide + trans-2,cis-7-tetradecadienoyl-CoA  (peroxisome)
   Genes: RHTO_03890
   Note: Included by getModelFromHomology

415. acetyl-CoA C-acyltransferase (cis-dodec-5-enoyl-CoA) (r_2290), EC 2.3.1.16
   CoA + 3-oxo-cis-tetradec-7-enoyl-CoA => acetyl-CoA + cis-dodec-5-enoyl-CoA  (peroxisome)
   Genes: RHTO_00300 or RHTO_02848 or RHTO_07118
   Note: Included by getModelFromHomology

416. acyl-CoA oxidase (cis-dodec-5-enoyl-CoA) (r_2244), EC 1.3.3.6
   oxygen + cis-dodec-5-enoyl-CoA => hydrogen peroxide + trans-2,cis-5-dodecadienoyl-CoA  (peroxisome)
   Genes: RHTO_03890
   Note: Included by getModelFromHomology

417. acetyl-CoA C-acyltransferase (cis-dec-3-enoyl-CoA) (r_2291), EC 2.3.1.16
   CoA + 3-oxo-cis-dodec-5-enoyl-CoA => acetyl-CoA + cis-dec-3-enoyl-CoA  (peroxisome)
   Genes: RHTO_00300 or RHTO_02848 or RHTO_07118
   Note: Included by getModelFromHomology

418. acetyl-CoA C-acyltransferase (cis-hexadec-7-enoyl-CoA) (r_2292), EC 2.3.1.16
   CoA + 3-oxo-cis-octadec-9-enoyl-CoA => acetyl-CoA + cis-hexadec-7-enoyl-CoA  (peroxisome)
   Genes: RHTO_00300 or RHTO_02848 or RHTO_07118
   Note: Included by getModelFromHomology

419. acyl-CoA oxidase (cis-hexadec-7-enoyl-CoA) (r_2246), EC 1.3.3.6
   oxygen + cis-hexadec-7-enoyl-CoA => hydrogen peroxide + trans-2,cis-7-hexadecadienoyl-CoA  (peroxisome)
   Genes: RHTO_03890
   Note: Included by getModelFromHomology

420. acetyl-CoA C-acyltransferase (cis-tetradec-5-enoyl-CoA) (r_2293), EC 2.3.1.16
   CoA + 3-oxo-cis-hexadec-7-enoyl-CoA => acetyl-CoA + cis-tetradec-5-enoyl-CoA  (peroxisome)
   Genes: RHTO_00300 or RHTO_02848 or RHTO_07118
   Note: Included by getModelFromHomology

421. acyl-CoA oxidase (cis-tetradec-5-enoyl-CoA) (r_2247), EC 1.3.3.6
   oxygen + cis-tetradec-5-enoyl-CoA => hydrogen peroxide + trans-2,cis-5-tetradecadienoyl-CoA  (peroxisome)
   Genes: RHTO_03890
   Note: Included by getModelFromHomology

422. acetyl-CoA C-acyltransferase (cis-dodec-3-enoyl-CoA) (r_2294), EC 2.3.1.16
   CoA + 3-oxo-cis-tetradec-5-enoyl-CoA => acetyl-CoA + cis-dodec-3-enoyl-CoA  (peroxisome)
   Genes: RHTO_00300 or RHTO_02848 or RHTO_07118
   Note: Included by getModelFromHomology

423. glycerol-3-phosphate acyltransferase (16:1), ER membrane (r_2309), EC 2.3.1.15, 2.3.1.42
   palmitoleoyl-CoA(4-) + glycerol 3-phosphate => CoA + 1-acyl-sn-glycerol 3-phosphate (16:1)  (endoplasmic reticulum membrane)
   Genes: RHTO_03058
   Note: Included by getModelFromHomology

424. 1-acyl-sn-glycerol-3-phosphate acyltransferase (1-16:1, 2-16:1), ER membrane (r_2334), EC 2.3.1.23, 2.3.1.51
   palmitoleoyl-CoA(4-) + 1-acyl-sn-glycerol 3-phosphate (16:1) => CoA + phosphatidate (1-16:1, 2-16:1)  (endoplasmic reticulum membrane)
   Genes: RHTO_05332
   Note: Included by getModelFromHomology

425. PA phosphatase (1-16:1, 2-16:1), ER membrane (r_2346), EC 3.1.3.4
   H2O + phosphatidate (1-16:1, 2-16:1) => phosphate + diglyceride (1-16:1, 2-16:1)  (endoplasmic reticulum membrane)
   Genes: RHTO_04894
   Note: Included by getModelFromHomology

426. DAG kinase (1-16:1, 2-16:1), ER membrane (r_2513), EC 2.7.1.174
   diglyceride (1-16:1, 2-16:1) + CTP => H+ + phosphatidate (1-16:1, 2-16:1) + CDP  (endoplasmic reticulum membrane)
   Genes: RHTO_06970
   Note: Included by getModelFromHomology

427. CDP-diacylglycerol synthase (1-16:1, 2-16:1), ER membrane (r_2433), EC 2.7.7.41
   H+ + phosphatidate (1-16:1, 2-16:1) + CTP <=> diphosphate + CDP-diacylglycerol (1-16:1, 2-16:1)  (endoplasmic reticulum membrane)
   Genes: RHTO_01718
   Note: Included by getModelFromHomology

428. PS synthase (1-16:1, 2-16:1), ER membrane (r_2447), EC 2.7.8.8
   CDP-diacylglycerol (1-16:1, 2-16:1) + L-serine => H+ + CMP + phosphatidyl-L-serine (1-16:1, 2-16:1)  (endoplasmic reticulum membrane)
   Genes: RHTO_00574
   Note: Included by getModelFromHomology

429. ethanolaminephosphotransferase (1-16:1, 2-16:1), ER membrane (r_2521), EC 2.7.8.1, 2.7.8.2
   diglyceride (1-16:1, 2-16:1) + CDP-ethanolamine => H+ + CMP + phosphatidylethanolamine (1-16:1, 2-16:1)  (endoplasmic reticulum membrane)
   Genes: RHTO_00276
   Note: Included by getModelFromHomology

430. PE methyltransferase (1-16:1, 2-16:1), ER membrane (r_2489), EC 2.1.1.17, 2.1.1.71
   S-adenosyl-L-methionine + phosphatidylethanolamine (1-16:1, 2-16:1) => H+ + S-adenosyl-L-homocysteine + phosphatidyl-N-methylethanolamine (1-16:1, 2-16:1)  (endoplasmic reticulum membrane)
   Genes: RHTO_03719 or RHTO_03783
   Note: Included by getModelFromHomology

431. phosphatidyl-N-methylethanolamine methyltransferase (1-16:1, 2-16:1), ER membrane (r_2497), EC 2.1.1.17, 2.1.1.71
   S-adenosyl-L-methionine + phosphatidyl-N-methylethanolamine (1-16:1, 2-16:1) => H+ + S-adenosyl-L-homocysteine + phosphatidyl-N,N-dimethylethanolamine (1-16:1, 2-16:1)  (endoplasmic reticulum membrane)
   Genes: RHTO_03783
   Note: Included by getModelFromHomology

432. phosphatidyl-N,N-dimethylethanolamine methyltransferase (1-16:1, 2-16:1), ER membrane (r_2505), EC 2.1.1.17, 2.1.1.71
   S-adenosyl-L-methionine + phosphatidyl-N,N-dimethylethanolamine (1-16:1, 2-16:1) => H+ + S-adenosyl-L-homocysteine + phosphatidylcholine (1-16:1, 2-16:1)  (endoplasmic reticulum membrane)
   Genes: RHTO_03783
   Note: Included by getModelFromHomology

433. cholinephosphotransferase (1-16:1, 2-16:1), ER membrane (r_2529), EC 2.7.8.1, 2.7.8.2
   diglyceride (1-16:1, 2-16:1) + CDP-choline => H+ + CMP + phosphatidylcholine (1-16:1, 2-16:1)  (endoplasmic reticulum membrane)
   Genes: RHTO_00276
   Note: Included by getModelFromHomology

434. 1-acyl-sn-glycerol-3-phosphate acyltransferase (1-16:1, 2-18:1), ER membrane (r_2335), EC 2.3.1.23, 2.3.1.51
   oleoyl-CoA + 1-acyl-sn-glycerol 3-phosphate (16:1) => CoA + phosphatidate (1-16:1, 2-18:1)  (endoplasmic reticulum membrane)
   Genes: RHTO_05332 or RHTO_06718
   Note: Included by getModelFromHomology